SynGO synapse annotation of Strn
Organism: Rattus norvegicus
Type: Gene Ontology causal activity model
Rationale: Figure 6: Knockdown of striatin-1 causes an increase in density of stubby spines. "We examined the density of each type of spine in 40-μm segments of dendrites by immunostaining with GFP, comparing neurons transfected with the striatin-1 shRNA (Fig. 6a) with neurons transfected with the scrambled control (Fig. 6b). Knockdown of striatin-1 resulted in an increase in spine number per 40 μm (Fig. 6, c, left two plots, and d) that was due primarily to an increase in stubby spines (Fig. 6f). No significant difference was observed in the density of thin or mushroom spines (Fig. 6, g and h). Co-expression of the shRNA-insensitive striatin-1 cDNA prevented the effects of the shRNA, confirming the specificity of this effect (Fig. 6, c, right two plots, e, and f)." Author summary; "Reduced expression of striatin-1 resulted in increased dendritic complexity that was prevented by co-expression of an shRNA-insensitive striatin-1 cDNA. Expression of mutant PP2A-binding-deficient or Mob3-binding-deficient striatin-1 constructs could not rescue this phenotype of dendritic complexity. We also observed an increase in density of dendritic spines following reduction of striatin-1, particularly in immature stubby spines, that was also prevented by expression of the rescue construct. These observations suggest that striatin-1 contributes to maturation of striatal neurons by regulating dendritic morphology, likely through its role as a binding partner of PP2A. These effects were specific to striatal neurons, as knockdown of striatin-1 in cortical neurons did not result in significant changes in dendritic morphology. This is in line with the fact that striatin-1 is predominantly expressed in the striatum. However, despite these significant changes in dendritic arborization and spine density, functional connectivity and synaptic activity in striatal neurons did not appear to be affected by knockdown of striatin-1.". Experimental description: M&M: "Preparation of primary neuronal cultures Primary cultures of striatal neurons and cortical neurons were prepared on embryonic day 18. Timed-pregnant Sprague-Dawley rats (Charles River) were sacrificed through isoflurane euthanasia. Embryos were removed from the mother through an incision in the thoracic cavity." Result section, describing figure 6: "We next investigated the influence of striatin-1 knockdown on the morphology of dendritic spines in striatal neurons." construct; "For knockdown of striatin-1, we generated a construct targeting a 15-nucleotide sequence homologous across rat, mouse, and human striatin-1 (5'-TGAAGAGGCCCAATAGGTCAAAAC-3') that was subcloned into an AAV2 vector that co-expressed GFP"

Annotated activities:
1. activity of Strn [PMID 29802198]
   part of: regulation of modification of postsynaptic structure (occurs in striatum) [PMID 29802198]

Gene products: Strn